Major pathways of carbon and energy metabolism in M382
Copiotrophy in a Marine-Biofilm-Derived Roseobacteraceae Bacterium Can Be Supported by Amino Acid Metabolism and Thiosulfate Oxidation. Xiaoyan Su, et al. Int J Mol Sci. 2023 May;24(10). PMC10218387, F3

Major pathways of carbon and energy metabolism in M382. Protein sequences were predicted from the complete genome of M382 and annotated using the KEGG database. Metabolic pathway reconstruction based on the KEGG-annotated proteins was performed using KEGG Mapper. The dashed lines represent simplified pathways

Candidate Homo sapiens genes, from OCR of the figure and alias matching: PGLS, TKT, EDA, SMO, MIA, AGXT2, CAPS, MDH1
